Adenosylcobalamin biosynthesis in Vibrio cholerae serotype O1 (strain M66-2)

Class: Cofactor biosynthesis

Sub-pathway: adenosylcobalamin from cob(II)yrinate a,c-diamide
Step 7 of 7: Adenosylcobinamide-GDP ribazoletransferase, gene cobS (VCM66_1193), UniProt C3LLT4, EC 2.7.8.26
  alpha-ribazole + adenosylcob(III)inamide-GDP = adenosylcob(III)alamin + GMP + H(+) [RHEA:16049]
  alpha-ribazole 5'-phosphate + adenosylcob(III)inamide-GDP = adenosylcob(III)alamin 5'-phosphate + GMP + H(+) [RHEA:23560]
  Cofactors: Mg(2+)
  Location: Cell inner membrane; Multi-pass membrane protein
  Function: Joins adenosylcobinamide-GDP and alpha-ribazole to generate adenosylcobalamin (Ado-cobalamin). Also synthesizes adenosylcobalamin 5'-phosphate from adenosylcobinamide-GDP and alpha-ribazole 5'-phosphate.
  Evidence for the pathway: by sequence model
